ATF7-NPFF (Homo sapiens): relations recorded in Comparative Toxicogenomics Database

ATF7-NPFF is affected by sodium arsenite [PMID 34032870].